EC 6.3.2.49: L-alanine-L-anticapsin ligase (BRENDA) (part 2 of 2)
Reaction: ATP + L-alanine + L-anticapsin = ADP + phosphate + bacilysin

Parker, J.B.; Walsh, C.T. Action and timing of BacC and BacD in the late stages of biosynthesis of the dipeptide antibiotic bacilysin (2013), Biochemistry, 52, 889-901.
Organisms: Bacillus subtilis, Bacillus subtilis 168
Protein: bacD (P39641) [Bacillus subtilis, Bacillus subtilis 168]
Natural substrates and products: ATP + L-alanine + (1R,2S,6R)-anticapsin -> ADP + phosphate + bacilysin (the enzyme is involved in the biosynthesis of the dipeptide antibiotic bacilysin; product: i.e. L-alanyl-3-[(1R,2S,6R)-5-oxo-7-oxabicyclo[4.1.0]hept-2-yl]-L-alanine) [Bacillus subtilis, Bacillus subtilis 168]
Substrates and products: ATP + L-alanine + (1R,2S,5R,6S)-dihydroanticapsin -> ADP + phosphate + dihydrobacilysin [Bacillus subtilis, Bacillus subtilis 168]; ATP + L-alanine + (1R,2S,6R)-anticapsin -> ADP + phosphate + bacilysin (when the DELTAbacC extract is exposed to the enzyme (BacD) and the dihydroanticapsin:NAD+ 7-oxidoreductase (BacC) the C7-hydroxyl of hydroanticapsin is oxidized to generate anticapsin. (1R,2S,6R)-anticapsin i.e. 3-[(1R,2S,6R)-5-oxo-7-oxabicyclo[4.1.0]hept-2-yl]-L-alanine; product: i.e. L-alanyl-3-[(1R,2S,6R)-5-oxo-7-oxabicyclo[4.1.0]hept-2-yl]-L-alanine) [Bacillus subtilis, Bacillus subtilis 168]; ATP + L-alanine + 3-[(1S)-4-oxocyclohex-2-en-1-yl]-L-alanine -> ADP + phosphate + L-alanyl-[3-[(1S)-4-oxocyclohex-2-en-1-yl]-L-alanine] (3-[(1S)-4-oxocyclohex-2-en-1-yl]-L-alanine is a surrogate substrate for the enzyme, because currently there is no route for purifying dihydroanticapsin (with the epoxide intact) from DELTAbacC strain extracts. A simultaneous incubation of the enzyme (ligase BacD) with oxidoreductase BaC, (2S,4S,7R)-tetrahydrotyrosine, NAD+, L-Ala, and ATP yields the dipeptide product L-Ala-2S,4S-cyclohexenoyl-Ala. This result indicates the BacD ligase can intercept the nascent 4S-cyclohexenonyl-Ala and ligate its N-terminus to L-Ala before its free amino group undergoes intramolecular addition) [Bacillus subtilis, Bacillus subtilis 168]
Cloning: overexpression in Escherichia coli with an N-terminal His6tag [Bacillus subtilis]
Names used: alanine-anticapsin ligase [Bacillus subtilis]; BacD [Bacillus subtilis]; BSU37710 (locus name) [Bacillus subtilis]; L-Ala-L-aniticapsin ligase [Bacillus subtilis]; L-alanine-L-aniticapsin ligase [Bacillus subtilis]; YwfE [Bacillus subtilis]

Shomura, Y.; Hinokuchi, E.; Ikeda, H.; Senoo, A.; Takahashi, Y.; Saito, J.; Komori, H.; Shibata, N.; Yonetani, Y.; Higuchi, Y. Structural and enzymatic characterization of BacD, an L-amino acid dipeptide ligase from Bacillus subtilis (2012), Protein Sci., 21, 707-716.
Organisms: Bacillus subtilis, Bacillus subtilis 168
Protein: bacD (P39641) [Bacillus subtilis, Bacillus subtilis 168]
Natural substrates and products: ATP + L-alanine + (1R,2S,6R)-anticapsin -> ADP + phosphate + bacilysin (product: bacilysin i.e. L-alanyl-3-[(1R,2S,6R)-5-oxo-7-oxabicyclo[4.1.0]hept-2-yl]-L-alanine) [Bacillus subtilis, Bacillus subtilis 168]
Substrates and products: (2S)-3-[[(1R)-1-aminoethyl(hydroxy)]phosphoryl]-2-benzylpropionic acid + ATP -> (2S)-3-[(3)-[(1R)-1-aminoethyl(phosphonooxy)]phosphoryl]-2-benzylpropanoic acid + ADP (the phosphinate L-alanyl-L-phenylalanine analog binds the active site of the enzyme, and accepts a phosphate group from ATP to form the phosphorylated phosphinate L-alanyl-L-phenylalanine analog) [Bacillus subtilis, Bacillus subtilis 168]; ATP + L-alanine + L-phenylalanine -> ADP + phosphate + L-alanyl-L-phenylalanine (the substrate pair L-alanine and L-phenylalanine shows the highest activity among the combinations of less bulky amino acids (glycine, L-alanine, and L-serine) and uncharged bulky amino acids (L-leucine, L-isolucine, L-methionine, L-phenylalanine, L-tyrosine, L-tryptophane, and L-glutamine). Some D-amino acids (D-alanine, D-serine, D-phenylalanine, and D-glutamine) are tested but show no activity) [Bacillus subtilis, Bacillus subtilis 168]
Inhibitors (-): (2S)-3-[[(1R)-1-aminoethyl(hydroxy)]phosphoryl]-2-benzylpropionic acid (competitive inhibition for L-alanine but not for L-phenylalanine) [Bacillus subtilis]
Ki: 0.0154 mM for (2S)-3-[[(1R)-1-aminoethyl(hydroxy)]phosphoryl]-2-benzylpropionic acid (pH 7.7, 37°C) [Bacillus subtilis]
KM: 1.5 mM for L-alanine (pH 7.1, 37°C, mutant enzyme Y75F) [Bacillus subtilis]; 1.7 mM for L-alanine (pH 7.7, 37°C, mutant enzyme Y75F) [Bacillus subtilis]; 2 mM for L-alanine (pH 7.7, 37°C, wild-type enzyme) [Bacillus subtilis]; 2.6 mM for L-alanine (pH 7.1, 37°C, wild-type enzyme) [Bacillus subtilis]; 4.6 mM for L-alanine (pH 7.7, 37°C, mutant enzyme S184A) [Bacillus subtilis]; 4.9 mM for L-alanine (pH 7.1, 37°C, mutant enzyme S184F) [Bacillus subtilis]; 16 mM for L-phenylalanine (pH 7.7, 37°C, mutant enzyme S184A) [Bacillus subtilis]; 18 mM for L-phenylalanine (pH 7.7, 37°C, wild-type enzyme) [Bacillus subtilis]; 38 mM for L-phenylalanine (pH 7.1, 37°C, mutant enzyme S184F) [Bacillus subtilis]; 44 mM for L-phenylalanine (pH 7.1, 37°C, wild-type enzyme) [Bacillus subtilis]; 45 mM for L-phenylalanine (pH 7.7, 37°C, mutant enzyme) [Bacillus subtilis]; 92 mM for L-phenylalanine (pH 7.1, 37°C, mutant enzyme) [Bacillus subtilis]
kcat: 7.2 s-1 for L-phenylalanine (pH 7.1, 37°C, mutant enzyme) [Bacillus subtilis]; 7.2 s-1 for L-alanine (pH 7.1, 37°C, mutant enzyme Y75F) [Bacillus subtilis]; 7.7 s-1 for L-alanine (pH 7.1, 37°C, wild-type enzyme) [Bacillus subtilis]; 7.7 s-1 for L-phenylalanine (pH 7.1, 37°C, wild-type enzyme) [Bacillus subtilis]; 7.8 s-1 for L-alanine (pH 7.1, 37°C, mutant enzyme S184F) [Bacillus subtilis]; 7.8 s-1 for L-phenylalanine (pH 7.1, 37°C, mutant enzyme S184F) [Bacillus subtilis]; 9.7 s-1 for L-phenylalanine (pH 7.7, 37°C, mutant enzyme) [Bacillus subtilis]; 9.7 s-1 for L-alanine (pH 7.7, 37°C, mutant enzyme Y75F) [Bacillus subtilis]; 9.7 s-1 for L-alanine (pH 7.7, 37°C, wild-type enzyme) [Bacillus subtilis]; 9.7 s-1 for L-phenylalanine (pH 7.7, 37°C, wild-type enzyme) [Bacillus subtilis]; 10.8 s-1 for L-alanine (pH 7.7, 37°C, mutant enzyme S184A) [Bacillus subtilis]; 10.8 s-1 for L-phenylalanine (pH 7.7, 37°C, mutant enzyme S184A) [Bacillus subtilis]
Variants: S1845A (no significant difference in kcat value between the wild type and the mutant enzyme. 2fold increase in Km-value for L-alanine) [Bacillus subtilis]; Y75F (no significant difference in kcat value between the wild type and the mutant enzyme, 2fold increase in KM-value for L-phenylalanine) [Bacillus subtilis]
Subunits: monomer [Bacillus subtilis]
pH optimum: 7.7 (assay at) [Bacillus subtilis]
Temperature optimum: 37 °C (assay at) [Bacillus subtilis]
Crystal structure: crystal structure of the enzyme in complex with ADP and an intermediate analog, phosphorylated phosphinate L-alanyl-L-phenylalanine, refined to 2.5 A resolution, sitting-drop vapor-diffusion method at 20°C [Bacillus subtilis]
Application: pharmacology (potential application in industrial protein engineering for the environmentally friendly biological production of useful peptide compounds, such as physiologically active peptides, artificial sweeteners and antibiotics) [Bacillus subtilis]
Names used: BacD [Bacillus subtilis]

Steinborn, G.; Hajirezaei, M.R.; Hofemeister, J. bac genes for recombinant bacilysin and anticapsin production in Bacillus host strains (2005), Arch. Microbiol., 183, 71-79.
Organisms: Bacillus amyloliquefaciens, Bacillus amyloliquefaciens ATCC 15841, Bacillus pumilus, Bacillus pumilus ATCC 7065, Bacillus subtilis, Bacillus subtilis 168, Bacillus subtilis A1/3, no activity in Bacillus amyloliquefaciens, no activity in Bacillus amyloliquefaciens GSB272, no activity in Bacillus coagulans, no activity in Bacillus licheniformis, no activity in Bacillus licheniformis ATCC 9789, no activity in Bacillus megaterium, no activity in Bacillus megaterium PV361, no activity in Bacillus pumilus, no activity in Bacillus pumilus ATCC 12140
Protein: bacD (Q8KWS8) (with plasmid pSB657, gene bacD) [Bacillus amyloliquefaciens, Bacillus amyloliquefaciens ATCC 15841]; gene bacD [Bacillus pumilus, Bacillus pumilus ATCC 7065]; bacD (P39641), bacD (Q8KWT3) (bacD (P39641): with plasmid pSB657, gene bacD or ywfE, gene cluster ywfBCDEF or bacABCDE; bacD (Q8KWT3): with plasmid pSB657, gene bacD) [Bacillus subtilis]; bacD (P39641) (with plasmid pSB657, gene bacD or ywfE, gene cluster ywfBCDEF or bacABCDE) [Bacillus subtilis 168]; bacD (Q8KWT3) (with plasmid pSB657, gene bacD) [Bacillus subtilis A1/3]
Natural substrates and products: ATP + L-alanine + L-anticapsin -> ADP + phosphate + bacilysin [Bacillus pumilus, Bacillus subtilis, Bacillus amyloliquefaciens, Bacillus subtilis 168, Bacillus pumilus ATCC 7065, Bacillus amyloliquefaciens ATCC 15841, Bacillus subtilis A1/3]
Cofactors: ATP [Bacillus pumilus, Bacillus subtilis, Bacillus amyloliquefaciens]
Metals and ions: Mg2+ [Bacillus pumilus, Bacillus subtilis, Bacillus amyloliquefaciens]
Function: malfunction (mutation of the bacD gene or transformation of the bacABC genes into a Bacillus subtilis D (ywfAbacABCDE) deletion mutant leads to the accumulation of anticapsin, which is 4fold higher after transformation of the bacABC genes into a bacD mutant) [Bacillus subtilis, Bacillus amyloliquefaciens]; physiological prevention of suicidal antibiotic effects, e.g. for enzyme-deficient strain GSB322 with plasmid pSB674(bacABCD), overview [Bacillus subtilis]; physiological function (the enzyme shows antibiotic activity against various indicator strains as Candida albicans CAP1-312, Escherica coli B, Escherichia coli K12, Proteus mirabilis, Proteus vulgaris, Sthapylococcus aureus, Streptomyces typhimurium, or Saccharomces cerevisiae) [Bacillus subtilis]; physiological function (the enzyme shows antibiotic activity against various indicator strains as Escherica coli B, Escherichia coli K12, Proteus mirabilis, Proteus vulgaris, Staphylococcus aureus, Salmonella typhimurium, or Saccharomyces cerevisiae) [Bacillus subtilis, Bacillus amyloliquefaciens]; physiological function (the enzyme shows antibiotic activity against various indicator strains as Escherica coli B, Escherichia coli K12, Proteus mirabilis, Proteus vulgaris, Sthapylococcus aureus, Streptomyces typhimurium, or Saccharomces cerevisiae) [Bacillus pumilus]
Variants: several bacilysin-deficient strains, e.g. strain ng79, construction of mutant strains GSB315, GSB319, GSB320, GSB321, and GSB322 [Bacillus subtilis]
Cloning: gene bacD, DNA and amino acid sequence determination, recombinant functional expression in enzyme-deficient Bacillus subtilis strains GSB315 or GSB322 [Bacillus subtilis, Bacillus amyloliquefaciens]; gene bacD, genetic structure of gene cluster bacABCDE, complementation study with bacD genes from several other Bacillus sources, overview [Bacillus subtilis]; gene bacD, recombinant functional expression in enzyme-deficient Bacillus subtilis strains GSB315 or GSB322 [Bacillus pumilus]

Tsuda, T.; Asami, M.; Koguchi, Y.; Kojima, S. Single mutation alters the substrate specificity of L-amino acid ligase (2014), Biochemistry, 53, 2650-2660.
Organisms: Bacillus subtilis
Natural substrates and products: L-amino acid ligase catalyzes the formation of a dipeptide from two L-amino acids in an ATP-dependent manner, it produces the dipeptide antibiotic bacilysin, which consists of L-Ala and L-anticapsin
Substrates and products: ATP + L-alanine + L-anticapsin -> ADP + phosphate + bacilysin; the substrate specificity is restricted to smaller amino acids such as L-Ala for the N-terminal end of the dipeptide, whereas a wide range of hydrophobic amino acids including L-Phe and L-Met are recognized for the C-terminal end in vitro
Cofactors: ATP
Function: evolution (the enzyme belongs to the ATP-grasp superfamily); conserved residue Arg328 is suggested to be a crucial residue for L-Ala recognition and catalysis. Residue Trp332 plays a key role in restricting the substrate specificity to smaller amino acids such as L-Ala. Trp332 mutants can alter the substrate specificity and activity depending on the size and shape of substituted amino acids, the positioning of the conserved Arg residue is important for enantioselective recognition of L-amino acids
Variants: Y332A (site-directed mutagenesis, mutation of Trp332 to Ala causes the enzyme to hydrolyze ATP, even in the absence of L-Ala, and the structure of this mutant protein show a cavity in the N-terminal substrate-binding pocket)
Crystal structure: YwfE with bound ADP-Mg2+-phosphate and ADP-Mg2+-L-Ala, X-ray diffraction structure determination and analysis at 1.9 and 2.0 A resolution, respectively
Application: synthesis (enzyme Trp332 mutants can alter the substrate specificity and activity depending on the size and shape of substituted amino acids, scope for the rational design of the enzyme to produce desirable dipeptides, the positioning of the conserved Arg residue in L-aminoa cid ligase is important for enantioselective recognition of L-amino acids)
Names used: L-amino acid ligase; LAL; YwfE